Caption: Signaling pathways acting on neurons and non-neuron cells after TRPV1 activation. TRPV1 can be activated by capsaicin, heat, protons, various cytokines, lipids, neurotrophins and neurotransmitters. Upon activation of plasma membrane TRPV1, different downstream signaling pathways will be induced in various cell types. The most studied cell type is neurons. After TRPV1 is activated, inflow of Na+ and Ca2+ can cause trigger action potential of nerve signal transmission and then stimulate various physiological activities of the body, participating in the generation and transmission of cold sensation, pain regulation and the regulation of inflammatory substances. Activation of TRPV1 also plays a role in the pathophysiology of neuropathic pain, anxiety and cognitive dysfunction. In addition, the TRPV1 channel is expressed in the human vascular system and affects vascular tension upon activation. In osteoarthritis, TRPV1 inhibits M1 macrophage polarization and reduces synovitis via Ca2+. Activating TRPV1 also can cause mitochondrial dysfunction and increase the release of ROS
Paper: Impact of TRPV1 on Pathogenesis and Therapy of Neurodegenerative Diseases. Wenxin Wang, et al. Molecules. 2024 Jan;29(1). PMC10779880, F2
Pathway figure: Signaling pathways acting on neurons and non-neuron cells after TRPV1 activation
